Possible Homo sapiens genes, matched automatically to the figure's text: CD40, BCR, SYK, BTK, TP53, BCL2, MCL1

Caption: Potential mechanisms of venetoclax resistance. Ventoclax recognizes the BH3-biding groove of BCL2 and eases BAK/BAX complex formation, releasing cytochrome c from mitochondria and promote tumor cell apoptosis. Mutation of BCL2 changes protein conformation and impedes venetoclax binding to its target thus against its pro-apoptic effect. Also, genetic alterations such as mutation of TP53 and amplification of 1q23 combined with running out of ATP on mitochondria membrane lead AMPK/PKA pathway aberrantly activating, diminishing the permeability of mitochondria membrane and inducing venetoclax resistance. Interact with non-tumor cells in surrounding microenvironment though membrane molecules activate multiple signaling pathways including NF-κB and PI3K/AKT, which upregulating the anti-apoptic proteins and relseasing varity of inflammatory cytokines. Gene mutation and immune phenotype alteration promote clonal evolution, dysregulate cancer signaling pathways activation and proteins expression, finally lead to venetoclax resistance
Paper: Combination strategies to overcome resistance to the BCL2 inhibitor venetoclax in hematologic malignancies. XiaoYan Yue, et al. Cancer Cell Int. 2020;20:524. PMC7597043, F1
Pathway figure: Mechanisms of venetoclax resistance
